Reaction: nitrite + H(+) + pyruvate = pyruvic oxime + O2
Mass and charge balanced.
Compounds:
- nitrite (MNXM107; chebi:16301), NO2, charge -1, SMILES O=N[O-]
- H(+) (MNXM1; mnx:PROTON), H, charge 1, SMILES [H+]
- pyruvate (MNXM23; chebi:15361), C3H3O3, charge -1, SMILES CC(=O)C(=O)[O-]
- pyruvic oxime (MNXM734320; metacycM:CPD-3344), C3H4NO3, charge -1, SMILES C/C(=N\O)C(=O)[O-]
- O2 (MNXM735438; chebi:15379), O2, charge 0, SMILES O=O

The same reaction in each source database:
- MetaCyc: pyruvic oxime + dioxygen => H+ + pyruvate + nitrite
- ModelSEED: O2 + pyruvic oxime = Pyruvate + Nitrite

Names: RXN-3483.c

Source identifiers: MetaCyc RXN-3483, ModelSEED rxn23854
MetaNetX MNXR121672
